Pathway figure: Schematic synthetic pathway of SiQDs@Isoc@MNs
Paper: Toxicological Evaluation of Luminescent Silica Nanoparticles as New Drug Nanocarriers in Different Cancer Cell Lines. Gonçalo Marcelo, et al. Materials (Basel). 2018 Aug;11(8):1310. PMC6117648, S2
